A human gene variant entry

Variations:
- mutations; OmimVar: 606230

Networks:
- Neuroactive ligand signaling (nt06544)

Diseases:
- Phelan-McDermid syndrome (H01238)
- Schizophrenia (H01649)

The variant described above: SHANK3 mutation
KEGG variant 85358v1, Homo sapiens
Type: Loss of function
Gene: SHANK3  SH3 and multiple ankyrin repeat domains protein 3

References:
- Holder JL Jr and Quach MM. The spectrum of epilepsy and electroencephalographic abnormalities due to SHANK3 loss-of-function mutations. Epilepsia 57:1651-1659 (2016) doi:10.1111/epi.13506
- Costales JL and Kolevzon A. Phelan-McDermid Syndrome and SHANK3: Implications for Treatment. Neurotherapeutics 12:620-30 (2015) doi:10.1007/s13311-015-0352-z
- Gauthier J et al. De novo mutations in the gene encoding the synaptic scaffolding protein SHANK3 in patients ascertained for schizophrenia. Proc Natl Acad Sci U S A 107:7863-8 (2010) doi:10.1073/pnas.0906232107
